Glycogen biosynthesis in Variovorax paradoxus (strain S110)

Class: Glycan biosynthesis

Member: Glycogen synthase, gene glgA (Vapar_0412), UniProt C5CJ75, EC 2.4.1.21
  [(1->4)-alpha-D-glucosyl](n) + ADP-alpha-D-glucose = [(1->4)-alpha-D-glucosyl](n+1) + ADP + H(+) [RHEA:18189]
  Function: Synthesizes alpha-1,4-glucan chains using ADP-glucose.
  Evidence for the pathway: by sequence model
